# 11-Hydroxyiridodial glucoside pentaacetate
KEGG compound C11666

## Properties
- Formula: C26H36O13
- Exact mass: 556.2156
- Mol weight: 556.5562

## Classification
- Lipids > PR  Prenol lipids > PR01 Isoprenoids > PR0102 C10 isoprenoids (monoterpenes) > PR010207 Iridoid, 10-alkyliridoid and secoiridoid monoterpenoids
- Glycosides > O-glycosides > Iridoid glycosides

## Cross-references
- PubChem: 13831
- ChEBI: 716
- LIPIDMAPS: LMPR0102070031
- 3DMET: B04297
- NIKKAJI: J2.775.776F
